Relations of Homo sapiens SP4 in Comparative Toxicogenomics Database, through Pathway Commons
Gene-to-gene relations here were derived automatically, often by joining two papers through a shared chemical. They need not mean that one gene acts on the other.

SP4 controls expression of CDKN1A [PMID 15345676].
SP4 has its expression controlled by NOG [PMID 27188386].
SP4 has its state changed by AQP7 [PMID 11972053, 32406909]; AQP9 [PMID 11972053, 19341753, 32406909]; AS3MT [PMID 28537708, 32406909]; CTSL [PMID 23968587, 32406909]; GSTO1 [PMID 16930657, 32406909]; PNP [PMID 12928150, 19248796, 32406909]; SLCO1B1 [PMID 16479312, 32406909].
SP4 is affected by Arsenic Trioxide [PMID 20435036]; FR900359 [PMID 37730182]; L-ascorbic acid [PMID 21919647]; Resveratrol [PMID 23530649]; Vincristine [PMID 23649840]; all-trans-retinoic acid [PMID 21934132]; aristolochic acid A [PMID 33212167]; arsenite(3-) [PMID 32406909]; caffeine [PMID 35688186]; calcitriol [PMID 21592394]; coumarin [PMID 35688186]; curcumin [PMID 18593936]; diazinon [PMID 22964155]; dorsomorphin [PMID 27188386]; doxorubicin [PMID 29803840]; geldanamycin [PMID 26705709]; glutathione [PMID 20435036]; hydrogen peroxide [PMID 20435036]; metformin [PMID 26317792]; paracetamol [PMID 21420995, 22230336, 33387578]; phenylmercury acetate [PMID 26272509, 27188386]; quercetin [PMID 23530649, 24173369]; quercetin 3-O-beta-D-galactopyranoside [PMID 24173369]; quercitrin [PMID 25193878]; raloxifene hydrochloride [PMID 30167782].
SP4 is affected by silicon dioxide [PMID 23806026]; sodium arsenite [PMID 29319823]; sunitinib [PMID 31533062]; testosterone [PMID 21592394]; thimerosal [PMID 27188386]; trichostatin A [PMID 24935251, 26272509, 27188386]; urethane [PMID 28818685]; valproic acid [PMID 23179753, 27188386, 28001369, 29154799]; vorinostat [PMID 27188386].
SP4 is in a complex with G3BP1.